Pathway figure: Interference of hepatitis C virus (HCV) with the nuclear factor erythroid 2 (NF-E2)-related factor 2 (Nrf2)/ Keap1-signaling pathway
Paper: Effect of Hepatitis Viruses on the Nrf2/Keap1-Signaling Pathway and Its Impact on Viral Replication and Pathogenesis. Daniela Bender, et al. Int J Mol Sci. 2019 Sep;20(18):4659. PMC6769940, F1
Automatic matches of the figure's words to Homo sapiens gene names (unchecked): IGF1, IGF1R, IRS1, IRS2, MTOR, CYP2E1, ERO1A, KEAP1, MAF

Caption: Interference of hepatitis C virus (HCV) with the nuclear factor erythroid 2 (NF-E2)-related factor 2 (Nrf2)/ Keap1-signaling pathway. Lines labelled with an “X” represent blocked processes, dotted lines describe indirect processes, solid lines describe translocations or direct effects.HCV is associated with oxidative stress in liver cells that results in increased levels of ROS. ROS in HCV infected hepatocytes can be related to ER-stress and the UPR, mitochondrial dysregulation, Ca2+ redistribution, activation of NADPH oxidases and enhanced expression of CYP2E1 and Ero1α. The increased ROS-levels further trigger phosphorylation of p62 on Ser349 that activates Nrf2. Based on the impaired Nrf2/Keap1-signaling pathway in HCV-infected cells, the oxidative stress cannot be compensated. This mechanism is based on a core-mediated delocalization of sMaf-proteins from the nucleus to the ER-associated RCs, where they are trapped by binding to NS3. As a consequence, the delocalized sMaf-proteins bind to Nrf2 and prevent the translocation of Nrf2 into to the nucleus resulting in impaired expression of cytoprotective genes. In addition NS5A interferes with Nrf2-activation via a crosstalk with the MAPK-signaling cascade. NS5A recruits cRaf to the ER-associated RCs resulting in activation of cRaf and NS5A phosphorylation. However, despite cRaf activation no activation of the MAPK signaling cascade could be observed resulting in impaired Nrf2-activation. The elevated ROS-levels further interfere with mechanisms involved in liver regeneration. Impaired Nrf2 activation results in a decreased tyrosine phosphorylation and enhanced serine/threonine-phosphorylation of IRS-1 and -2 that may contribute to the development of insulin resistance and impaired liver regeneration. However, the mechanisms regulating increased ROS-levels in HCV-infected cells are conflicting. UPR, unfolded protein response; NOX, NADPH oxidase; CYP2E1, cytochrome P450 E1; Ero1α, ER oxidoreductin 1α; MAPK, mitogen-activated protein kinase; IRS1/2, insulin receptor substrate; IR, insulin receptor; IGF-1, insulin-like growth factor 1; IGF-1R, insulin-like growth factor 1 receptor; JNK, c-Jun-N-terminal kinase; NQO1, NAD(P)H:quinone oxidoreductase 1; GPx, glutathione peroxidase; γ-GCS, γ-glutamylcysteine synthetase.
